EC 1.1.1.65, pyridoxine 4-dehydrogenase (SABIO-RK enzyme)
Other names: pyridoxine:NADP+ 4-oxidoreductase; pyridoxin dehydrogenase; pyridoxol dehydrogenase; pyridoxine dehydrogenase
Class: Oxidoreductases > Acting on the CH-OH group of donors > With NAD(+) or NADP(+) as acceptor

Reactions measured:
- NADP+ + Pyridoxine <-> H+ + NADPH + Pyridoxal
- H+ + NADPH + 2-Nitrobenzaldehyde <-> NADP+ + 2-Nitrobenzyl alcohol
- H+ + NADPH + p-Nitrobenzaldehyde <-> NADP+ + p-Nitrobenzyl alcohol
- H+ + NADPH + 2-Phthalaldehyde <-> NADP+ + 2-Hydroxymethylbenzaldehyde
- H+ + NADPH + Pyridine-2-aldehyde <-> NADP+ + 2-Pyridinylmethanol
- H+ + NADPH + Pyridine-3-aldehyde <-> NADP+ + 3-Pyridinemethanol
- H+ + NADPH + Pyridine-4-aldehyde <-> NADP+ + 4-Pyridinemethanol